Proposed reaction mechanisms for CORR
Active learning-guided catalyst design for selective acetate production in CO electroreduction. Yuting Xu, et al. Nat Commun. 2025;16(NA). PMC12748942, F2

The targeted products include ethylene, ethanol, acetate, and methane, along with hydrogen (H2) formation from the hydrogen evolution reaction (HER). The orange, purple, red, and green arrows indicate the most favorable reaction pathways for ethylene, ethanol, acetate, and methane formation, respectively, as determined by the subsequent microkinetic model and sensitivity analysis
